# GABRA6+GABRB3+GABRG2
Organism: Homo sapiens

Ligands in cell-cell communication lists:
- GABA (made or released through SLC32A1+GAD1): listed by CellPhoneDB v5; Signaling by GABA; ligand-receptor
- GABA (made or released through SLC32A1+GAD2): listed by CellPhoneDB v5; Signaling by GABA; ligand-receptor
- GABA (made or released through SLC6A1+GAD1): listed by CellPhoneDB v5; Signaling by GABA; ligand-receptor
- GABA (made or released through SLC6A1+GAD2): listed by CellPhoneDB v5; Signaling by GABA; ligand-receptor
- GABA (made or released through SLC6A11+GAD1): listed by CellPhoneDB v5; Signaling by GABA; ligand-receptor
- GABA (made or released through SLC6A11+GAD2): listed by CellPhoneDB v5; Signaling by GABA; ligand-receptor
- GABA (made or released through SLC6A12+GAD1): listed by CellPhoneDB v5; Signaling by GABA; ligand-receptor
- GABA (made or released through SLC6A12+GAD2): listed by CellPhoneDB v5; Signaling by GABA; ligand-receptor
- GABA (made or released through SLC6A13+GAD1): listed by CellPhoneDB v5; Signaling by GABA; ligand-receptor
- GABA (made or released through SLC6A13+GAD2): listed by CellPhoneDB v5; Signaling by GABA; ligand-receptor
- GABA (made or released through SLC6A6+GAD1): listed by CellPhoneDB v5; Signaling by GABA; ligand-receptor
- GABA (made or released through SLC6A6+GAD2): listed by CellPhoneDB v5; Signaling by GABA; ligand-receptor
- GABA (made or released through SLC6A8+GAD1): listed by CellPhoneDB v5; Signaling by GABA; ligand-receptor
- GABA (made or released through SLC6A8+GAD2): listed by CellPhoneDB v5; Signaling by GABA; ligand-receptor
- GAD1+SLC32A1: listed by OmniPath ligrecextra; PMID 23038269, 34417930
- GAD1+SLC6A1: listed by OmniPath ligrecextra; PMID 23038269, 34417930
- GAD1+SLC6A11: listed by OmniPath ligrecextra; PMID 23038269, 34417930
- GAD1+SLC6A12: listed by OmniPath ligrecextra; PMID 23038269, 34417930
- GAD1+SLC6A13: listed by OmniPath ligrecextra; PMID 23038269, 34417930
- GAD1+SLC6A6: listed by OmniPath ligrecextra; PMID 23038269, 34417930
- GAD1+SLC6A8: listed by OmniPath ligrecextra; PMID 23038269, 34417930
- GAD2+SLC32A1: listed by OmniPath ligrecextra; PMID 23038269, 34417930
- GAD2+SLC6A1: listed by OmniPath ligrecextra; PMID 23038269, 34417930
- GAD2+SLC6A11: listed by OmniPath ligrecextra; PMID 23038269, 34417930
- GAD2+SLC6A12: listed by OmniPath ligrecextra; PMID 23038269, 34417930
- GAD2+SLC6A13: listed by OmniPath ligrecextra; PMID 23038269, 34417930
- GAD2+SLC6A6: listed by OmniPath ligrecextra; PMID 23038269, 34417930
- GAD2+SLC6A8: listed by OmniPath ligrecextra; PMID 23038269, 34417930
- SLC32A1+GAD1: listed by CellChatDB v2; GABA-A signalling; non-protein signaling; PMID 34417930, 23038269
- SLC32A1+GAD2: listed by CellChatDB v2; GABA-A signalling; non-protein signaling; PMID 34417930, 23038269
- SLC6A1+GAD1: listed by CellChatDB v2; GABA-A signalling; non-protein signaling; PMID 34417930, 23038269
- SLC6A1+GAD2: listed by CellChatDB v2; GABA-A signalling; non-protein signaling; PMID 34417930, 23038269
- SLC6A11+GAD1: listed by CellChatDB v2; GABA-A signalling; non-protein signaling; PMID 34417930, 23038269
- SLC6A11+GAD2: listed by CellChatDB v2; GABA-A signalling; non-protein signaling; PMID 34417930, 23038269
- SLC6A12+GAD1: listed by CellChatDB v2; GABA-A signalling; non-protein signaling; PMID 34417930, 23038269
- SLC6A12+GAD2: listed by CellChatDB v2; GABA-A signalling; non-protein signaling; PMID 34417930, 23038269
- SLC6A13+GAD1: listed by CellChatDB v2; GABA-A signalling; non-protein signaling; PMID 34417930, 23038269
- SLC6A13+GAD2: listed by CellChatDB v2; GABA-A signalling; non-protein signaling; PMID 34417930, 23038269
- SLC6A6+GAD1: listed by CellChatDB v2; GABA-A signalling; non-protein signaling; PMID 34417930, 23038269
- SLC6A6+GAD2: listed by CellChatDB v2; GABA-A signalling; non-protein signaling; PMID 34417930, 23038269
- SLC6A8+GAD1: listed by CellChatDB v2; GABA-A signalling; non-protein signaling; PMID 34417930, 23038269
- SLC6A8+GAD2: listed by CellChatDB v2; GABA-A signalling; non-protein signaling; PMID 34417930, 23038269